Estradiol (part 23 of 36)
Homo sapiens, Comparative Toxicogenomics Database, MeSH D004958

- [Estradiol co-treated with TGFB1 protein] results in increased expression of MYBL1 mRNA (PMID 30165855)
- Fulvestrant inhibits the reaction [Estradiol results in increased expression of MYBL1 mRNA] (PMID 33405908)
- [Raloxifene Hydrochloride co-treated with Estradiol] results in decreased expression of MYBL1 mRNA (PMID 21185374)
- 4-fluorobenzoyl-TN-14003 inhibits the reaction [Estradiol results in increased expression of MYC mRNA] (PMID 19584281)
- 4-hydroxy-N-desmethyltamoxifen inhibits the reaction [Estradiol results in increased expression of MYC mRNA] (PMID 19244106)
- afimoxifene inhibits the reaction [Estradiol results in increased expression of MYC mRNA] (PMID 27514991)
- Fulvestrant inhibits the reaction [Estradiol results in increased expression of MYC mRNA] (PMID 19654927, 27514991, 31646340)
- Fulvestrant inhibits the reaction [[NRG1 protein co-treated with Estradiol] results in increased expression of MYC protein] (PMID 26502914)
- methoxyacetic acid inhibits the reaction [Estradiol results in increased expression of MYC mRNA] (PMID 20049119)
- methylselenic acid inhibits the reaction [Estradiol results in increased expression of MYC mRNA] (PMID 15833885, 16093440, 16155795)
- [NRG1 protein co-treated with Estradiol] results in increased expression of MYC protein (PMID 26502914)
- Raloxifene Hydrochloride inhibits the reaction [[NRG1 protein co-treated with Estradiol] results in increased expression of MYC protein] (PMID 26502914)
- SU 6656 inhibits the reaction [Estradiol results in increased expression of MYC mRNA] (PMID 15528270)
- Tamoxifen inhibits the reaction [Estradiol results in increased expression of MYC mRNA] (PMID 16051634, 24758408)
- Tamoxifen inhibits the reaction [[NRG1 protein co-treated with Estradiol] results in increased expression of MYC protein] (PMID 26502914)
- [Tetrachlorodibenzodioxin co-treated with Estradiol] results in increased expression of MYC protein (PMID 16327978)
- [Estradiol co-treated with TGFB1 protein] results in decreased expression of MYCL mRNA (PMID 30165855)
- [Progesterone co-treated with Estradiol] results in decreased expression of MYCN mRNA (PMID 17404688)
- [Estradiol co-treated with TGFB1 protein] results in decreased expression of MYEF2 mRNA (PMID 30165855)
- Estradiol affects the localization of and results in increased expression of and results in increased phosphorylation of and affects the activity of MYH10 protein (PMID 16901965)
- Estradiol inhibits the reaction [MYH10 protein binds to MYH10 protein] (PMID 16901965)
- Fulvestrant inhibits the reaction [Estradiol results in increased expression of MYH10 protein] (PMID 16901965)
- Fulvestrant inhibits the reaction [Estradiol results in increased phosphorylation of MYH10 protein] (PMID 16901965)
- Tamoxifen inhibits the reaction [Estradiol results in increased expression of MYH10 protein] (PMID 16901965)
- [Estradiol co-treated with TGFB1 protein] results in decreased expression of MYH14 mRNA (PMID 30165855)
- [Estradiol co-treated with TGFB1 protein] results in increased expression of MYH15 mRNA (PMID 30165855)
- [Estradiol co-treated with Bucladesine co-treated with Medroxyprogesterone Acetate] results in decreased expression of MYH9 mRNA (PMID 20823114)
- [Estradiol co-treated with TGFB1 protein] results in increased expression of MYH9 mRNA (PMID 30165855)
- [Estradiol co-treated with Bucladesine co-treated with Medroxyprogesterone Acetate] results in decreased expression of MYL12A mRNA (PMID 20823114)
- [Estradiol co-treated with Bucladesine co-treated with Medroxyprogesterone Acetate] results in decreased expression of MYL12B mRNA (PMID 20823114)
- 3,3'-diindolylmethane inhibits the reaction [Estradiol results in increased expression of MYL6 mRNA] (PMID 11179685)
- Tetrachlorodibenzodioxin inhibits the reaction [Estradiol results in increased expression of MYL6 mRNA] (PMID 11179685)
- [Estradiol co-treated with TGFB1 protein] results in increased expression of MYL9 mRNA (PMID 30165855)
- [Estradiol co-treated with Bucladesine co-treated with Medroxyprogesterone Acetate] results in decreased expression of MYLK mRNA (PMID 20823114)
- [Estradiol co-treated with Progesterone] results in decreased expression of MYLK mRNA (PMID 20660070)
- [Estradiol co-treated with TGFB1 protein] results in increased expression of MYLK mRNA (PMID 30165855)
- [Progesterone co-treated with Estradiol] results in decreased expression of MYLK mRNA (PMID 17404688)
- [Estradiol co-treated with TGFB1 protein] results in increased expression of MYLK2 mRNA (PMID 30165855)
- [Estradiol co-treated with Tetrachlorodibenzodioxin] results in increased expression of MYO10 mRNA (PMID 19619570)
- [Estradiol co-treated with Tetrachlorodibenzodioxin] results in increased expression of MYO1B mRNA (PMID 19619570)
- [Estradiol co-treated with TGFB1 protein] results in decreased expression of MYO5C mRNA (PMID 30165855)
- [Estradiol co-treated with TGFB1 protein] results in increased expression of MYO7B mRNA (PMID 30165855)
- [Estradiol co-treated with Bucladesine co-treated with Medroxyprogesterone Acetate] results in decreased expression of MYOF mRNA (PMID 20823114)
- [Estradiol co-treated with Progesterone] results in increased expression of MYOF mRNA (PMID 20660070)
- [Estradiol co-treated with TGFB1 protein] results in increased expression of MYOM3 mRNA (PMID 30165855)
- [Estradiol co-treated with TGFB1 protein] results in increased expression of MYOZ1 mRNA (PMID 30165855)
- [Estradiol co-treated with Progesterone] results in increased expression of MYRIP mRNA (PMID 20660070)
- [Estradiol co-treated with Tetrachlorodibenzodioxin] results in increased expression of N4BP3 mRNA (PMID 19619570)
- [Estradiol co-treated with Progesterone] results in increased expression of NAAA mRNA (PMID 20660070)
- Fulvestrant inhibits the reaction [Estradiol results in increased expression of NAB2 mRNA] (PMID 31646340)
- [Estradiol co-treated with TGFB1 protein] results in increased expression of NACAD mRNA (PMID 30165855)
- [Estradiol co-treated with TGFB1 protein] results in decreased expression of NALCN mRNA (PMID 30165855)
- [Estradiol co-treated with TGFB1 protein] results in decreased expression of NAPRT mRNA (PMID 30165855)
- [Estradiol co-treated with Progesterone] results in decreased expression of NAPSB mRNA (PMID 20660070)
- [Estradiol co-treated with Norethindrone Acetate] results in increased expression of NARF mRNA (PMID 22217510)
- [Estradiol co-treated with Progesterone] results in increased expression of NAT1 mRNA (PMID 20660070)
- [Estradiol co-treated with Tetrachlorodibenzodioxin] results in increased expression of NAT1 mRNA (PMID 19619570)
- [Estradiol co-treated with TGFB1 protein] results in increased expression of NAV1 mRNA (PMID 30165855)
- [Estradiol co-treated with Tetrachlorodibenzodioxin] results in decreased expression of NAV2 mRNA (PMID 19619570)
- [Estradiol co-treated with TGFB1 protein] results in increased expression of NAV3 mRNA (PMID 30165855)
- [Estradiol co-treated with Tetrachlorodibenzodioxin] results in increased expression of NBEA mRNA (PMID 19619570)
- [Estradiol co-treated with TGFB1 protein] results in decreased expression of NCCRP1 mRNA (PMID 30165855)
- [Estradiol co-treated with Bucladesine co-treated with Medroxyprogesterone Acetate] results in decreased expression of NCF1 mRNA (PMID 20823114)
- [Estradiol co-treated with TGFB1 protein] results in increased expression of NCF2 mRNA (PMID 30165855)
- [Estradiol co-treated with TGFB1 protein] results in increased expression of NCK2 mRNA (PMID 30165855)
- [Estradiol co-treated with Tetrachlorodibenzodioxin] results in increased expression of NCOA1 mRNA (PMID 19619570)
- Estradiol promotes the reaction [NCOA1 protein binds to TFF1 promoter] (PMID 19838210)
- Estradiol promotes the reaction [NR1I2 protein binds to NCOA1 protein] (PMID 15650019)
- Estradiol promotes the reaction [NCOA2 protein binds to PTGS2 promoter] (PMID 17872375)
- Estradiol promotes the reaction [NCOA2 protein binds to TFF1 promoter] (PMID 19838210)
- Estradiol promotes the reaction [NCOA2 protein binds to TMEM121B promoter] (PMID 20404318)
- NCOA2 mutant form inhibits the reaction [Estradiol results in increased expression of TMEM121B mRNA] (PMID 20160136)
- afimoxifene inhibits the reaction [Estradiol results in increased activity of NCOA3 protein] (PMID 28704378)
- bazedoxifene inhibits the reaction [Estradiol results in increased activity of NCOA3 protein] (PMID 28704378)
- Estradiol promotes the reaction [NCOA3 protein binds to PTGS2 promoter] (PMID 17872375)
- Estradiol promotes the reaction [NCOA3 protein binds to TFF1 promoter] (PMID 25721606)
- Estradiol promotes the reaction [NCOA3 protein binds to XBP1 promoter] (PMID 25721606)
- (+)-JQ1 compound inhibits the reaction [Estradiol promotes the reaction [NCOA3 protein binds to XBP1 promoter]] (PMID 25721606)
- [Estradiol co-treated with Norethindrone Acetate] results in increased expression of NCOA6 mRNA (PMID 22217510)
- [Estradiol co-treated with TGFB1 protein] results in decreased expression of NCOA7 mRNA (PMID 30165855)
- Estradiol inhibits the reaction [NCOR1 protein binds to PTGS2 promoter] (PMID 17872375)
- Estradiol promotes the reaction [NCOR1 protein binds to TFF1 promoter] (PMID 19698761, 19858209)
- Fulvestrant inhibits the reaction [Estradiol results in decreased expression of NCOR1 mRNA] (PMID 31646340)
- [Estradiol co-treated with TGFB1 protein] results in increased expression of NCOR2 mRNA (PMID 30165855)
- Estradiol promotes the reaction [NCOR2 protein binds to TFF1 promoter] (PMID 19698761)
- Fulvestrant inhibits the reaction [Estradiol results in decreased expression of NCOR2 mRNA] (PMID 31646340)
- Tamoxifen inhibits the reaction [Estradiol results in increased expression of NCOR2 mRNA] (PMID 20406620)
- U 0126 promotes the reaction [Tamoxifen inhibits the reaction [Estradiol results in increased expression of NCOR2 mRNA]] (PMID 20406620)
- [Progesterone co-treated with Estradiol] results in increased expression of NCR2 mRNA (PMID 18692832)
- [Estradiol co-treated with TGFB1 protein] results in increased expression of NCS1 mRNA (PMID 30165855)
- [Estradiol co-treated with Progesterone] results in increased expression of NDP mRNA (PMID 20660070)
- [Progesterone co-treated with Estradiol] results in increased expression of NDP mRNA (PMID 17404688)
- [Estradiol co-treated with Tetrachlorodibenzodioxin] results in decreased expression of NDRG1 mRNA (PMID 19619570)
- [Estradiol co-treated with TGFB1 protein] results in increased expression of NDRG4 mRNA (PMID 30165855)
- [Estradiol co-treated with Bucladesine co-treated with Medroxyprogesterone Acetate] results in increased expression of NDST1 mRNA (PMID 20823114)
- [Estradiol co-treated with TGFB1 protein] results in increased expression of NDST1 mRNA (PMID 30165855)
- [Estradiol co-treated with Progesterone] results in increased expression of NEBL mRNA (PMID 20660070)
- [Estradiol co-treated with TGFB1 protein] results in increased expression of NECTIN3 mRNA (PMID 30165855)
- [Estradiol co-treated with TGFB1 protein] results in decreased expression of NECTIN4 mRNA (PMID 30165855)
- [Estradiol co-treated with TGFB1 protein] results in increased expression of NEDD4 mRNA (PMID 30165855)
- [Estradiol co-treated with Tetrachlorodibenzodioxin] results in increased expression of NEDD4L mRNA (PMID 19619570)
- [Estradiol co-treated with Tetrachlorodibenzodioxin] results in increased expression of NEDD9 mRNA (PMID 19619570)
- [Estradiol co-treated with TGFB1 protein] results in increased expression of NEDD9 mRNA (PMID 30165855)
- [Estradiol co-treated with Progesterone] results in decreased expression of NEGR1 mRNA (PMID 21453500)
- [Estradiol co-treated with TGFB1 protein] results in increased expression of NEK11 mRNA (PMID 30165855)
- [Estradiol co-treated with TGFB1 protein] results in increased expression of NEK6 mRNA (PMID 30165855)
- [Estradiol co-treated with Progesterone] results in increased expression of NELL2 mRNA (PMID 20660070)
- [Estradiol co-treated with Progesterone] results in increased expression of NEO1 mRNA (PMID 20660070)
- [Estradiol co-treated with TGFB1 protein] results in increased expression of NES mRNA (PMID 30165855)
- [Estradiol co-treated with TGFB1 protein] results in increased expression of NET1 mRNA (PMID 30165855)
- [Estradiol co-treated with TGFB1 protein] results in increased expression of NETO1 mRNA (PMID 30165855)
- [Estradiol co-treated with TGFB1 protein] results in increased expression of NEURL1B mRNA (PMID 30165855)
- [Estradiol co-treated with Bucladesine co-treated with Medroxyprogesterone Acetate] results in decreased expression of NEXN mRNA (PMID 20823114)
- [Estradiol co-treated with TGFB1 protein] results in increased expression of NEXN mRNA (PMID 30165855)
- [Estradiol co-treated with TGFB1 protein] results in increased expression of NFATC4 mRNA (PMID 30165855)
- [Estradiol co-treated with TGFB1 protein] results in decreased expression of NFE2 mRNA (PMID 30165855)
- Ascorbic Acid inhibits the reaction [Estradiol results in decreased expression of NFE2L2 mRNA] (PMID 23492819, 25130429)
- Ascorbic Acid inhibits the reaction [Estradiol results in decreased expression of NFE2L2 protein] (PMID 23492819, 25130429)
- Resveratrol inhibits the reaction [Estradiol results in decreased expression of NFE2L2 mRNA] (PMID 25130429)
- Resveratrol inhibits the reaction [Estradiol results in decreased expression of NFE2L2 protein] (PMID 25130429)
- Resveratrol inhibits the reaction [Estradiol results in increased methylation of NFE2L2 promoter] (PMID 24894866)
- [Estradiol co-treated with Progesterone] results in increased expression of NFIB mRNA (PMID 20660070)
- [Progesterone co-treated with Estradiol] results in increased expression of NFIB mRNA (PMID 17404688)
- Danazol inhibits the reaction [[Estradiol co-treated with TNF protein] results in increased activity of NFKB1 protein] (PMID 15866594)
- dienogest inhibits the reaction [[Estradiol co-treated with TNF protein] results in increased activity of NFKB1 protein] (PMID 15866594)
- [Estradiol co-treated with TNF protein] results in increased activity of NFKB1 protein (PMID 15866594)
- Estradiol inhibits the reaction [TNF protein results in increased activity of NFKB1 protein] (PMID 12574206)
- Estradiol promotes the reaction [TNF protein results in increased activity of NFKB1 protein] (PMID 12574206)
- Mifepristone inhibits the reaction [Progesterone inhibits the reaction [[Estradiol co-treated with TNF protein] results in increased activity of NFKB1 protein]] (PMID 15866594)
- Progesterone inhibits the reaction [[Estradiol co-treated with TNF protein] results in increased activity of NFKB1 protein] (PMID 15866594)
- Estradiol promotes the reaction [TNF protein results in increased phosphorylation of NFKBIA protein] (PMID 12574206)
- [Estradiol co-treated with TGFB1 protein] results in increased expression of NGF mRNA (PMID 30165855)
- [Estradiol co-treated with TGFB1 protein] results in decreased expression of NGFR mRNA (PMID 30165855)
- [Estradiol co-treated with Progesterone] results in decreased expression of NGLY1 mRNA (PMID 20660070)
- [Estradiol co-treated with TGFB1 protein] results in decreased expression of NHERF1 mRNA (PMID 30165855)
- [Estradiol co-treated with Norethindrone Acetate] results in increased expression of NIBAN1 mRNA (PMID 22217510)
- [Estradiol co-treated with TGFB1 protein] results in decreased expression of NIBAN1 mRNA (PMID 30165855)
- [Estradiol co-treated with TGFB1 protein] results in increased expression of NID1 mRNA (PMID 30165855)
- [Estradiol co-treated with TGFB1 protein] results in increased expression of NIM1K mRNA (PMID 30165855)
- [Estradiol co-treated with TGFB1 protein] results in decreased expression of NINJ1 mRNA (PMID 30165855)
- [Estradiol co-treated with TGFB1 protein] results in increased expression of NINL mRNA (PMID 30165855)
- [Estradiol co-treated with TGFB1 protein] results in decreased expression of NKPD1 mRNA (PMID 30165855)
- [Estradiol co-treated with TGFB1 protein] results in increased expression of NKX1-2 mRNA (PMID 30165855)
- 2-(2-amino-3-methoxyphenyl)-4H-1-benzopyran-4-one inhibits the reaction [Estradiol results in increased expression of NKX3-1 mRNA] (PMID 17131305)
- [Estradiol co-treated with TGFB1 protein] results in increased expression of NKX3-1 mRNA (PMID 30165855)
- Fulvestrant inhibits the reaction [Estradiol results in increased expression of NKX3-1 mRNA] (PMID 17131305)
- [Estradiol co-treated with TGFB1 protein] results in increased expression of NLGN2 mRNA (PMID 30165855)
- [Estradiol co-treated with TGFB1 protein] results in increased expression of NLRC4 mRNA (PMID 30165855)
- [Estradiol co-treated with TGFB1 protein] results in decreased expression of NLRC5 mRNA (PMID 30165855)
- [Estradiol co-treated with TGFB1 protein] results in increased expression of NLRP1 mRNA (PMID 30165855)
- [Estradiol co-treated with TGFB1 protein] results in increased expression of NLRP3 mRNA (PMID 30165855)
- [Estradiol co-treated with Progesterone] results in increased expression of NLRP5 mRNA (PMID 20660070)
- [Estradiol co-treated with TGFB1 protein] results in decreased expression of NME3 mRNA (PMID 30165855)
- [Estradiol co-treated with TGFB1 protein] results in increased expression of NME4 mRNA (PMID 30165855)
- [Estradiol co-treated with Tetrachlorodibenzodioxin] results in increased expression of NMI mRNA (PMID 19619570)
- [Estradiol co-treated with TGFB1 protein] results in decreased expression of NMI mRNA (PMID 30165855)
- [Estradiol co-treated with TGFB1 protein] results in decreased expression of NMNAT3 mRNA (PMID 30165855)
- [Progesterone co-treated with Estradiol] results in decreased expression of NMT1 mRNA (PMID 17404688)
- [Estradiol co-treated with TGFB1 protein] results in decreased expression of NMU mRNA (PMID 30165855)
- [Estradiol co-treated with TGFB1 protein] results in increased expression of NNMT mRNA (PMID 30165855)
- [Estradiol co-treated with TGFB1 protein] results in increased expression of NOG mRNA (PMID 30165855)
- Progesterone promotes the reaction [Estradiol results in increased expression of NOG mRNA] (PMID 21795739)
- [Estradiol co-treated with TGFB1 protein] results in increased expression of NOL4L mRNA (PMID 30165855)
- [Estradiol co-treated with Norethindrone Acetate] results in decreased expression of NOL9 mRNA (PMID 22217510)
- [Estradiol co-treated with Bucladesine co-treated with Medroxyprogesterone Acetate] results in decreased expression of NOM1 mRNA (PMID 20823114)
- 5,11-diethyl-5,6,11,12-tetrahydrochrysene-2,8-diol inhibits the reaction [Estradiol results in increased expression of NOS2 mRNA] (PMID 11583108)
- 2-(2-amino-3-methoxyphenyl)-4H-1-benzopyran-4-one inhibits the reaction [Progesterone promotes the reaction [Estradiol results in increased activity of NOS3 protein]] (PMID 15358673)
- 5,11-diethyl-5,6,11,12-tetrahydrochrysene-2,8-diol inhibits the reaction [Estradiol results in increased expression of NOS3 mRNA] (PMID 11583108)
- Cyclodextrins inhibits the reaction [Estradiol results in increased phosphorylation of and results in increased activity of NOS3 protein] (PMID 18296501)
- [Estradiol co-treated with 3,4,5,3',4'-pentachlorobiphenyl] results in increased expression of NOS3 mRNA (PMID 21513769)
- Estradiol results in increased phosphorylation of and results in increased activity of NOS3 protein (PMID 18296501)
- [Estradiol results in increased phosphorylation of and results in increased activity of NOS3 protein] which results in increased chemical synthesis of Nitric Oxide (PMID 18296501)
- Medroxyprogesterone Acetate inhibits the reaction [Estradiol results in increased activity of NOS3 protein] (PMID 15358673)
- Medroxyprogesterone Acetate inhibits the reaction [Estradiol results in increased expression of NOS3 protein] (PMID 15358673)
- Mifepristone inhibits the reaction [Progesterone promotes the reaction [Estradiol results in increased activity of NOS3 protein]] (PMID 15358673)
- Pertussis Toxin inhibits the reaction [Estradiol results in increased phosphorylation of and results in increased activity of NOS3 protein] (PMID 18296501)
- Progesterone promotes the reaction [Estradiol results in increased activity of NOS3 protein] (PMID 15358673)
- Wortmannin inhibits the reaction [Progesterone promotes the reaction [Estradiol results in increased activity of NOS3 protein]] (PMID 15358673)
- [Estradiol co-treated with TGFB1 protein] results in increased expression of NOSTRIN mRNA (PMID 30165855)
- [Estradiol co-treated with TGFB1 protein] results in decreased expression of NOTCH1 mRNA (PMID 30165855)
- [Estradiol co-treated with TGFB1 protein] results in decreased expression of NOTCH3 mRNA (PMID 30165855)
- [Estradiol co-treated with TGFB1 protein] results in increased expression of NOTCH4 mRNA (PMID 30165855)
- [Estradiol co-treated with TGFB1 protein] results in increased expression of NOX4 mRNA (PMID 30165855)
- [Estradiol co-treated with TGFB1 protein] results in increased expression of NOX5 mRNA (PMID 30165855)
- [Estradiol co-treated with TGFB1 protein] results in decreased expression of NOXA1 mRNA (PMID 30165855)
- [Estradiol co-treated with Tetrachlorodibenzodioxin] results in decreased expression of NPAS3 mRNA (PMID 19619570)
- [Estradiol co-treated with TGFB1 protein] results in decreased expression of NPDC1 mRNA (PMID 30165855)
- [Estradiol co-treated with Bucladesine co-treated with Medroxyprogesterone Acetate] results in increased expression of NPHP1 mRNA (PMID 20823114)
- [Estradiol co-treated with TGFB1 protein] results in decreased expression of NPM2 mRNA (PMID 30165855)
- [Estradiol co-treated with TGFB1 protein] results in decreased expression of NPNT mRNA (PMID 30165855)
- [Progesterone co-treated with Estradiol] results in increased expression of NPPA mRNA (PMID 18692832)
- [Estradiol co-treated with TGFB1 protein] results in increased expression of NPR2 mRNA (PMID 30165855)
- [Estradiol co-treated with TGFB1 protein] results in decreased expression of NPR3 mRNA (PMID 30165855)
- [Estradiol co-treated with Progesterone] results in increased expression of NPTX2 mRNA (PMID 20660070)
- [Progesterone co-treated with Estradiol] results in increased expression of NPTX2 mRNA (PMID 17404688)
- [Estradiol co-treated with Bucladesine co-treated with Medroxyprogesterone Acetate] results in decreased expression of NPTXR mRNA (PMID 20823114)
- [Estradiol co-treated with TGFB1 protein] results in increased expression of NPTXR mRNA (PMID 30165855)
- [Estradiol co-treated with Tetrachlorodibenzodioxin] results in decreased expression of NPY1R mRNA (PMID 19619570)
- Medroxyprogesterone Acetate inhibits the reaction [Estradiol results in increased expression of NPY1R mRNA] (PMID 19146866)
- Raloxifene Hydrochloride inhibits the reaction [Estradiol results in increased expression of NPY1R mRNA] (PMID 21185374)
- [Estradiol co-treated with Tetrachlorodibenzodioxin] results in decreased expression of NPY5R mRNA (PMID 19619570)
- Ascorbic Acid inhibits the reaction [Estradiol results in decreased expression of NQO1 mRNA] (PMID 25130429)
- Ascorbic Acid inhibits the reaction [Estradiol results in decreased expression of NQO1 protein] (PMID 25130429)
- [Estradiol co-treated with TGFB1 protein] results in decreased expression of NQO1 mRNA (PMID 30165855)
- Estradiol inhibits the reaction [sulforaphane results in increased expression of NQO1 mRNA] (PMID 23583297)
- Resveratrol inhibits the reaction [Estradiol results in decreased expression of NQO1 mRNA] (PMID 25130429)
- Resveratrol inhibits the reaction [Estradiol results in decreased expression of NQO1 protein] (PMID 25130429)
- [Estradiol co-treated with Norethindrone Acetate] results in increased expression of NQO2 mRNA (PMID 22217510)
- [Estradiol co-treated with TGFB1 protein] results in decreased expression of NR0B1 mRNA (PMID 30165855)
- Estradiol inhibits the reaction [Fulvestrant results in decreased expression of NR0B2 mRNA] (PMID 31646340)
- Fulvestrant inhibits the reaction [Estradiol results in decreased expression of NR0B2 mRNA] (PMID 31646340)
- Estradiol inhibits the reaction [pregna-4,17-diene-3,16-dione results in decreased activity of NR1H4 protein] (PMID 25257666)
- Estradiol binds to and results in increased activity of NR1I2 protein (PMID 16054614, 22223399)
- [Estradiol co-treated with Progesterone] inhibits the reaction [6-(4-chlorophenyl)imidazo(2,1-b)(1,3)thiazole-5-carbaldehyde O-(3,4-dichlorobenzyl)oxime results in increased activity of NR1I3 protein] (PMID 21768169)
- Estradiol inhibits the reaction [6-(4-chlorophenyl)imidazo(2,1-b)(1,3)thiazole-5-carbaldehyde O-(3,4-dichlorobenzyl)oxime results in increased activity of NR1I3 protein] (PMID 21768169)
- Estradiol inhibits the reaction [Phenobarbital results in increased activity of NR1I3 protein] (PMID 21768169)
- NR1I3 mutant form inhibits the reaction [Estradiol inhibits the reaction [6-(4-chlorophenyl)imidazo(2,1-b)(1,3)thiazole-5-carbaldehyde O-(3,4-dichlorobenzyl)oxime results in decreased expression of SREBF1 mRNA]] (PMID 21768169)
- NR1I3 mutant form inhibits the reaction [Estradiol inhibits the reaction [Phenobarbital results in decreased expression of SREBF1 mRNA]] (PMID 21768169)
- [Progesterone co-treated with Estradiol] inhibits the reaction [Phenobarbital results in increased activity of NR1I3 protein] (PMID 21768169)
- [Estradiol co-treated with Bucladesine co-treated with Medroxyprogesterone Acetate] results in decreased expression of NR2F1 mRNA (PMID 20823114)
- NR2F1-AS1 gene SNP affects the susceptibility to Estradiol (PMID 25622337)
- Estradiol inhibits the reaction [Fulvestrant results in increased expression of NR2F6 mRNA] (PMID 31646340)
- Fulvestrant inhibits the reaction [Estradiol results in increased expression of NR2F6 mRNA] (PMID 31646340)
- Dexamethasone promotes the reaction [Estradiol results in decreased expression of NR3C1 mRNA] (PMID 23183181)
- [Estradiol co-treated with Dexamethasone] inhibits the reaction [NR3C1 protein binds to TSC22D3 promoter] (PMID 23183181)
- Estradiol inhibits the reaction [Fulvestrant results in increased expression of NR3C1 mRNA] (PMID 31646340)
- NR3C1 protein inhibits the reaction [[Progesterone co-treated with 8-Bromo Cyclic Adenosine Monophosphate co-treated with Estradiol] results in increased expression of ZNF486 mRNA] (PMID 23275455)
- NR3C1 protein promotes the reaction [[Progesterone co-treated with 8-Bromo Cyclic Adenosine Monophosphate co-treated with Estradiol] results in increased expression of WNT4 mRNA] (PMID 23275455)
- [Progesterone co-treated with 8-Bromo Cyclic Adenosine Monophosphate co-treated with Estradiol] results in decreased expression of NR3C1 protein (PMID 23275455)
- [Progesterone co-treated with 8-Bromo Cyclic Adenosine Monophosphate co-treated with Estradiol] results in increased expression of NR3C2 protein (PMID 23275455)
- [Estradiol co-treated with TGFB1 protein] results in decreased expression of NR4A1 mRNA (PMID 30165855)
- NR5A1 protein results in decreased susceptibility to Estradiol (PMID 20045459)
- U 0126 inhibits the reaction [Estradiol results in increased activity of NR5A1 protein] (PMID 19549922)
- Wortmannin inhibits the reaction [Estradiol results in increased activity of NR5A1 protein] (PMID 19549922)
- [Estradiol co-treated with TGFB1 protein] results in decreased expression of NRARP mRNA (PMID 30165855)
- [Estradiol co-treated with TGFB1 protein] results in increased expression of NREP mRNA (PMID 30165855)
- Fulvestrant inhibits the reaction [Estradiol results in increased expression of NRF1 mRNA] (PMID 22105178)
- Vehicle Emissions inhibits the reaction [Estradiol results in increased expression of NRF1 mRNA] (PMID 22105178)
- [Estradiol co-treated with Bucladesine co-treated with Medroxyprogesterone Acetate] results in decreased expression of NRIP1 mRNA (PMID 20823114)
- Estradiol promotes the reaction [NRIP1 protein binds to TFF1 promoter] (PMID 22071320)
- [Estradiol promotes the reaction [NRIP1 protein binds to TFF1 promoter]] which results in decreased expression of TFF1 mRNA (PMID 22071320)
- Estradiol promotes the reaction [NRIP1 protein binds to TSKU promoter] (PMID 22071320)
- [Estradiol promotes the reaction [NRIP1 protein binds to TSKU promoter]] which results in decreased expression of TSKU mRNA (PMID 22071320)
- Fulvestrant inhibits the reaction [Estradiol results in increased expression of NRIP1 mRNA] (PMID 31646340)
- NRIP1 protein affects the susceptibility to Estradiol (PMID 22071320)
- [Estradiol co-treated with TGFB1 protein] results in increased expression of NRIP3 mRNA (PMID 30165855)
- [Estradiol co-treated with Progesterone] results in decreased expression of NRP1 mRNA (PMID 20660070)
- Fulvestrant inhibits the reaction [Estradiol results in increased expression of NRP1 mRNA] (PMID 31646340)
- [Estradiol co-treated with TGFB1 protein] results in increased expression of NRP2 mRNA (PMID 30165855)
- [Estradiol co-treated with Progesterone] results in increased expression of NRXN3 mRNA (PMID 20660070)
- [Estradiol co-treated with TGFB1 protein] results in increased expression of NSG1 mRNA (PMID 30165855)
- [Progesterone co-treated with Estradiol] results in increased expression of NSG1 mRNA (PMID 17404688)
- [Estradiol co-treated with Norethindrone Acetate] results in increased expression of NSUN7 mRNA (PMID 22217510)
- [Estradiol co-treated with Tetrachlorodibenzodioxin] results in decreased expression of NT5C2 mRNA (PMID 19619570)
- [Estradiol co-treated with TGFB1 protein] results in increased expression of NT5DC2 mRNA (PMID 30165855)
